# Lysine regulon

Organism: Vibrio splendidus LGP32
Source: RegPrecise 3
Regulator type: RNA regulatory element
Size: 2 genes in 2 operons
Method: comparative genomics reconstruction; positions are relative to the first gene's start codon

Regulated operons:
Operon lysC
  Element: ATCTAGCAGAAGAGG... at -288 (score 87.2)
  lysC (VS_0316): Aspartokinase (EC 2.7.2.4)
Operon lysW
  Element: TACCGCACGTAGAGG... at -282 (score 136.2)
  lysW (VS_2027): Predicted lysine transporter, NhaC family

Biological process: Lysine biosynthesis
Effector: Lysine
Regulator family: RF00168
Regulog: Lysine - Vibrionales
